Galactose metabolism in an organism that the file does not name
Subsystem of OptFlux repository model iCyh755, a genome-scale metabolic model of an organism that the file does not name. It holds 4 reactions and 4 genes.
The model file names no subsystems; reactions are grouped by the subsystem or pathway that their identifiers have in BiGG, VMH, KEGG or MetaCyc, so a group may be only a fragment of its pathway.

- UDP-glucose <-> UDP-galactose in the cytosol. UDPglucose 4-epimerase (EC 5.1.3.2), encoded by Cyan8802_0041 or Cyan8802_4181.
- UDP-glucose + D-Galactose 1-phosphate <-> UDP-galactose + Glucose-1-phosphate in the cytosol. UDPglucose:alpha-D-galactose-1-phosphate uridylyltransferase (EC 2.7.7.12), encoded by Cyan8802_2741.
- H2O + Melibiose -> D-Glucose + Galactose in the cytosol. alpha-D-Glucoside glucohydrolase (EC 3.2.1.20), encoded by Cyan8802_1971.
- H2O + Sucrose -> D-Fructose + D-Glucose in the cytosol. alpha-D-Glucoside glucohydrolase (EC 3.2.1.20), encoded by Cyan8802_1971.